Hydrogen Peroxide (part 3 of 23)
Homo sapiens, Comparative Toxicogenomics Database, MeSH D006861

- Hydrogen Peroxide promotes the reaction [N-(oxo-5,6-dihydrophenanthridin-2-yl)-N,N-dimethylacetamide hydrochloride promotes the reaction [ATM protein binds to IKBKG protein]] (PMID 30296409)
- Hydrogen Peroxide promotes the reaction [PARP1 protein binds to ATM protein] (PMID 30296409)
- Hydrogen Peroxide promotes the reaction [Resveratrol results in increased phosphorylation of ATM protein] (PMID 24933654)
- Hydrogen Peroxide results in increased expression of and results in increased phosphorylation of ATM protein (PMID 25972194)
- Hydrogen Peroxide results in increased phosphorylation of and affects the localization of ATM protein (PMID 30296409)
- MIRLET7G mRNA inhibits the reaction [Hydrogen Peroxide results in increased expression of ATM protein] (PMID 25972194)
- N-(oxo-5,6-dihydrophenanthridin-2-yl)-N,N-dimethylacetamide hydrochloride affects the reaction [Hydrogen Peroxide results in increased phosphorylation of and affects the localization of ATM protein] (PMID 30296409)
- [N-(oxo-5,6-dihydrophenanthridin-2-yl)-N,N-dimethylacetamide hydrochloride co-treated with Hydrogen Peroxide] results in increased phosphorylation of ATM protein (PMID 30296409)
- N-(oxo-5,6-dihydrophenanthridin-2-yl)-N,N-dimethylacetamide hydrochloride inhibits the reaction [Hydrogen Peroxide promotes the reaction [PARP1 protein binds to ATM protein]] (PMID 30296409)
- N-(oxo-5,6-dihydrophenanthridin-2-yl)-N,N-dimethylacetamide hydrochloride inhibits the reaction [Hydrogen Peroxide results in increased ADP-ribosylation of ATM protein] (PMID 30296409)
- Resveratrol promotes the reaction [Hydrogen Peroxide results in increased phosphorylation of ATM protein] (PMID 24933654)
- SELENOH mutant form promotes the reaction [Hydrogen Peroxide results in increased expression of ATM] (PMID 25336634)
- SELENOH mutant form promotes the reaction [Hydrogen Peroxide results in increased phosphorylation of ATM protein] (PMID 25336634)
- ATP13A2 protein results in decreased susceptibility to Hydrogen Peroxide (PMID 22847264, 25461191)
- ATP2A2 protein affects the susceptibility to Hydrogen Peroxide (PMID 19201925)
- BMAL1 protein affects the reaction [Polyphenols inhibits the reaction [Hydrogen Peroxide results in decreased expression of ATP5F1A mRNA]] (PMID 30316844)
- Polyphenols inhibits the reaction [Hydrogen Peroxide results in decreased expression of ATP5F1A mRNA] (PMID 30316844)
- ATP7A protein promotes the reaction [Paraquat results in increased chemical synthesis of Hydrogen Peroxide] (PMID 29058724)
- Hydrogen Peroxide promotes the reaction [CLU protein binds to ATP7A protein] (PMID 21242307)
- Hydrogen Peroxide promotes the reaction [CLU protein binds to ATP7B protein] (PMID 21242307)
- [Hydrogen Peroxide co-treated with Theophylline] results in decreased expression of ATPAF2 protein (PMID 18951874)
- [Hydrogen Peroxide co-treated with Theophylline] results in increased expression of ATRX protein (PMID 18951874)
- Acetylcysteine inhibits the reaction [Hydrogen Peroxide affects the localization of ATXN1 protein mutant form] (PMID 12893416)
- Buthionine Sulfoximine promotes the reaction [Hydrogen Peroxide affects the localization of ATXN1 protein mutant form] (PMID 12893416)
- Acetylcysteine inhibits the reaction [Hydrogen Peroxide affects the localization of AURKB protein] (PMID 28343997)
- CAT protein inhibits the reaction [Hydrogen Peroxide affects the localization of AURKB protein] (PMID 28343997)
- [Hydrogen Peroxide co-treated with Theophylline] results in decreased expression of AURKB protein (PMID 18951874)
- N-(oxo-5,6-dihydrophenanthridin-2-yl)-N,N-dimethylacetamide hydrochloride inhibits the reaction [Hydrogen Peroxide affects the localization of AURKB protein] (PMID 28343997)
- [Hydrogen Peroxide co-treated with Theophylline] results in decreased expression of AZI2 protein (PMID 18951874)
- [Hydrogen Peroxide co-treated with Theophylline] results in increased expression of B3GALNT2 protein (PMID 18951874)
- [Hydrogen Peroxide co-treated with Theophylline] results in decreased expression of B4GALT7 protein (PMID 18951874)
- [Hydrogen Peroxide co-treated with Theophylline] results in decreased expression of BABAM2 protein (PMID 18951874)
- 4-((alpha-L-rhamnosyloxy)benzyl)isothiocyanate inhibits the reaction [Hydrogen Peroxide results in increased expression of BACE1 mRNA] (PMID 31521693)
- Curcumin inhibits the reaction [Hydrogen Peroxide results in increased expression of BACE1 mRNA] (PMID 31521693)
- Ascorbic Acid inhibits the reaction [Hydrogen Peroxide results in decreased expression of BACH1 protein] (PMID 28285367)
- [N-(oxo-5,6-dihydrophenanthridin-2-yl)-N,N-dimethylacetamide hydrochloride results in increased susceptibility to Hydrogen Peroxide] which results in increased phosphorylation of BAD protein (PMID 18239155)
- [Hydrogen Peroxide co-treated with Theophylline] results in increased expression of BAG5 protein (PMID 18951874)
- 2''-galloylhyperin inhibits the reaction [Hydrogen Peroxide results in increased expression of BAX protein] (PMID 28213291)
- 3-methyladenine inhibits the reaction [Hydrogen Peroxide results in increased expression of BAX protein] (PMID 32043704)
- Acetylcysteine inhibits the reaction [Hydrogen Peroxide results in increased expression of BAX protein] (PMID 31313457)
- alpha-Tocopherol inhibits the reaction [Hydrogen Peroxide results in increased expression of BAX protein] (PMID 36058301)
- astaxanthine inhibits the reaction [Hydrogen Peroxide results in increased expression of BAX mRNA] (PMID 33212048)
- barberry root inhibits the reaction [Hydrogen Peroxide results in increased expression of BAX mRNA] (PMID 36186093)
- BECN1 protein affects the reaction [Hydrogen Peroxide affects the localization of BAX protein] (PMID 21742779)
- Berberine inhibits the reaction [Hydrogen Peroxide results in increased expression of BAX mRNA] (PMID 36186093)
- Deferoxamine inhibits the reaction [Hydrogen Peroxide affects the localization of BAX protein] (PMID 21742779)
- dendrobine inhibits the reaction [Hydrogen Peroxide results in increased expression of BAX protein] (PMID 36058301)
- epigallocatechin gallate inhibits the reaction [Hydrogen Peroxide results in increased expression of BAX protein] (PMID 12672908)
- er-xian decoction inhibits the reaction [Hydrogen Peroxide results in increased expression of BAX mRNA] (PMID 36567042)
- Estradiol inhibits the reaction [Hydrogen Peroxide results in increased expression of BAX mRNA] (PMID 36567042)
- EUK-134 inhibits the reaction [Hydrogen Peroxide results in increased expression of BAX protein] (PMID 25005833)
- EUK-172 inhibits the reaction [Hydrogen Peroxide results in increased expression of BAX protein] (PMID 23041154)
- [[Gold results in decreased abundance of Glutathione] which results in increased abundance of Hydrogen Peroxide] which affects the localization of BAX protein (PMID 21621595)
- HGF protein inhibits the reaction [Hydrogen Peroxide results in increased expression of BAX protein] (PMID 31313457)
- HIF1A protein affects the reaction [Hydrogen Peroxide results in increased expression of BAX protein] (PMID 25108166)
- Hydrogen Peroxide inhibits the reaction [Arsenic Trioxide results in increased expression of BAX protein] (PMID 15142122)
- Hydrogen Peroxide promotes the reaction [TP53 protein results in increased expression of BAX] (PMID 21552291)
- [Hydrogen Peroxide results in increased expression of TP53 protein] which results in increased expression of BAX protein (PMID 15081873)
- kahweol inhibits the reaction [Hydrogen Peroxide results in increased expression of BAX protein] (PMID 31306736)
- Kangen-karyu inhibits the reaction [Hydrogen Peroxide results in increased expression of BAX protein] (PMID 16259763)
- KISS1 protein affects the reaction [Hydrogen Peroxide results in increased expression of BAX protein] (PMID 32043704)
- kukoamine B inhibits the reaction [Hydrogen Peroxide results in increased expression of BAX protein] (PMID 26164594)
- Liraglutide inhibits the reaction [Hydrogen Peroxide results in increased expression of BAX protein] (PMID 31173752)
- myricitrin inhibits the reaction [Hydrogen Peroxide results in increased expression of BAX protein] (PMID 23639522)
- NFE2L2 protein affects the reaction [dendrobine inhibits the reaction [Hydrogen Peroxide results in increased expression of BAX protein]] (PMID 36058301)
- NFE2L2 protein affects the reaction [Hydrogen Peroxide results in increased expression of BAX protein] (PMID 36058301)
- nobiletin inhibits the reaction [Hydrogen Peroxide results in increased expression of BAX protein] (PMID 29687528)
- Ozone inhibits the reaction [Hydrogen Peroxide results in increased expression of BAX mRNA] (PMID 27842206)
- Pergolide inhibits the reaction [[Hydrogen Peroxide results in increased expression of TP53 protein] which results in increased expression of BAX protein] (PMID 15081873)
- Phosphocreatine inhibits the reaction [Hydrogen Peroxide results in increased expression of BAX protein] (PMID 37648050)
- PIK3C3 protein promotes the reaction [Hydrogen Peroxide results in increased activity of BAX protein] (PMID 20525898)
- Quercetin inhibits the reaction [Hydrogen Peroxide results in increased expression of BAX mRNA] (PMID 20361964)
- Quercetin inhibits the reaction [Hydrogen Peroxide results in increased expression of BAX protein] (PMID 12672908, 25108166)
- SN50 peptide inhibits the reaction [[Hydrogen Peroxide results in increased expression of TP53 protein] which results in increased expression of BAX protein] (PMID 15081873)
- torularhodin inhibits the reaction [Hydrogen Peroxide results in decreased expression of BAX mRNA] (PMID 28112004)
- torulene inhibits the reaction [Hydrogen Peroxide results in decreased expression of BAX mRNA] (PMID 28112004)
- Wortmannin inhibits the reaction [Hydrogen Peroxide inhibits the reaction [Arsenic Trioxide results in increased expression of BAX protein]] (PMID 15142122)
- Wortmannin inhibits the reaction [Liraglutide inhibits the reaction [Hydrogen Peroxide results in increased expression of BAX protein]] (PMID 31173752)
- Hydrogen Peroxide inhibits the reaction [BBOX1 protein results in increased chemical synthesis of Carnitine] (PMID 21439360)
- Ketoglutaric Acids inhibits the reaction [Hydrogen Peroxide inhibits the reaction [BBOX1 protein results in increased chemical synthesis of Carnitine]] (PMID 21439360)
- 2''-galloylhyperin inhibits the reaction [Hydrogen Peroxide results in decreased expression of BCL2 protein] (PMID 28213291)
- Acetylcysteine inhibits the reaction [Hydrogen Peroxide results in decreased expression of BCL2 protein] (PMID 31157476)
- alpha-Tocopherol inhibits the reaction [Hydrogen Peroxide results in decreased expression of BCL2 protein] (PMID 36058301)
- barberry root inhibits the reaction [Hydrogen Peroxide results in decreased expression of BCL2 mRNA] (PMID 36186093)
- bathophenanthroline disulfonic acid inhibits the reaction [Hydrogen Peroxide results in decreased expression of BCL2 protein] (PMID 20096349)
- BCL2 protein results in decreased susceptibility to Hydrogen Peroxide (PMID 9989825)
- Berberine inhibits the reaction [Hydrogen Peroxide results in decreased expression of BCL2 mRNA] (PMID 36186093)
- dendrobine inhibits the reaction [Hydrogen Peroxide results in decreased expression of BCL2 protein] (PMID 36058301)
- epigallocatechin gallate inhibits the reaction [Hydrogen Peroxide results in decreased expression of BCL2 protein] (PMID 12672908)
- EUK-134 inhibits the reaction [Hydrogen Peroxide results in decreased expression of BCL2 protein] (PMID 25005833)
- EUK-172 inhibits the reaction [Hydrogen Peroxide results in decreased expression of BCL2 protein] (PMID 23041154)
- formononetin inhibits the reaction [Hydrogen Peroxide results in decreased expression of BCL2 protein] (PMID 34077701)
- geniposide inhibits the reaction [Hydrogen Peroxide results in decreased expression of BCL2 mRNA] (PMID 37940031)
- geniposide inhibits the reaction [Hydrogen Peroxide results in decreased expression of BCL2 protein] (PMID 37940031)
- [gingerol co-treated with Hydrogen Peroxide] results in increased expression of BCL2 protein (PMID 27451028)
- HIF1A protein affects the reaction [Hydrogen Peroxide results in decreased expression of BCL2 protein] (PMID 25108166)
- homoeriodictyol inhibits the reaction [Hydrogen Peroxide affects the expression of BCL2 protein] (PMID 29902531)
- [Hydrogen Peroxide co-treated with Arsenic Trioxide] results in decreased expression of BCL2 protein (PMID 15142122)
- Hydrogen Peroxide promotes the reaction [MAPT results in decreased expression of BCL2 protein] (PMID 28526263)
- kahweol inhibits the reaction [Hydrogen Peroxide results in decreased expression of BCL2 protein] (PMID 31306736)
- kukoamine B inhibits the reaction [Hydrogen Peroxide results in decreased expression of BCL2 protein] (PMID 26164594)
- Liraglutide inhibits the reaction [Hydrogen Peroxide results in decreased expression of BCL2 protein] (PMID 31173752)
- luteolin-7-glucoside inhibits the reaction [Hydrogen Peroxide results in decreased expression of BCL2 protein] (PMID 31157476)
- [Minocycline co-treated with Hydrogen Peroxide co-treated with TGFB2 protein] results in increased expression of BCL2 mRNA (PMID 20606027)
- [Minocycline co-treated with Hydrogen Peroxide co-treated with TGFB2] results in increased expression of BCL2 protein (PMID 20606027)
- myricitrin inhibits the reaction [Hydrogen Peroxide results in decreased expression of BCL2 protein] (PMID 23639522)
- nitroxoline inhibits the reaction [Hydrogen Peroxide results in decreased expression of BCL2 protein] (PMID 31638783)
- nobiletin inhibits the reaction [Hydrogen Peroxide results in decreased expression of BCL2 protein] (PMID 29687528)
- Phosphocreatine inhibits the reaction [Hydrogen Peroxide results in decreased expression of BCL2 protein] (PMID 37648050)
- Quercetin inhibits the reaction [Hydrogen Peroxide results in decreased expression of BCL2 protein] (PMID 12672908, 25108166)
- RELA protein promotes the reaction [Hydrogen Peroxide results in decreased expression of BCL2 mRNA] (PMID 21347231)
- RELA protein promotes the reaction [Hydrogen Peroxide results in decreased expression of BCL2 protein] (PMID 21347231)
- torularhodin inhibits the reaction [Hydrogen Peroxide results in decreased expression of BCL2 mRNA] (PMID 28112004)
- torulene inhibits the reaction [Hydrogen Peroxide results in decreased expression of BCL2 mRNA] (PMID 28112004)
- Wortmannin inhibits the reaction [[Hydrogen Peroxide co-treated with Arsenic Trioxide] results in decreased expression of BCL2 protein] (PMID 15142122)
- Wortmannin inhibits the reaction [Hydrogen Peroxide results in increased phosphorylation of BCL2 protein] (PMID 15142122)
- Wortmannin inhibits the reaction [Liraglutide inhibits the reaction [Hydrogen Peroxide results in decreased expression of BCL2 protein]] (PMID 31173752)
- Zinc Sulfate inhibits the reaction [Hydrogen Peroxide results in decreased expression of BCL2 protein] (PMID 20096349)
- Acetylcysteine inhibits the reaction [Hydrogen Peroxide results in decreased expression of BCL2L1 protein] (PMID 31313457)
- CYP26A1 protein inhibits the reaction [Hydrogen Peroxide results in decreased expression of BCL2L1 protein] (PMID 15703382)
- CYP26A1 protein inhibits the reaction [Tretinoin promotes the reaction [Hydrogen Peroxide results in decreased expression of BCL2L1 protein]] (PMID 15703382)
- HGF protein inhibits the reaction [Hydrogen Peroxide results in decreased expression of BCL2L1 protein] (PMID 31313457)
- homoeriodictyol inhibits the reaction [Hydrogen Peroxide affects the expression of BCL2L1 protein] (PMID 29902531)
- Hydrogen Peroxide inhibits the reaction [Arsenic Trioxide results in decreased expression of BCL2L1 protein] (PMID 15142122)
- Tretinoin promotes the reaction [Hydrogen Peroxide results in decreased expression of BCL2L1 protein] (PMID 15703382)
- Wortmannin inhibits the reaction [Hydrogen Peroxide inhibits the reaction [Arsenic Trioxide results in decreased expression of BCL2L1 protein]] (PMID 15142122)
- cordycepin inhibits the reaction [Hydrogen Peroxide results in decreased expression of BCL3 mRNA] (PMID 32714076)
- [Hydrogen Peroxide co-treated with Theophylline] results in decreased expression of BCL7C protein (PMID 18951874)
- 2-(4-morpholinyl)-8-phenyl-4H-1-benzopyran-4-one inhibits the reaction [[Gallic Acid co-treated with gallocatechol co-treated with epigallocatechin gallate co-treated with epicatechin gallate] inhibits the reaction [Hydrogen Peroxide results in decreased expression of BDNF protein]] (PMID 29061316)
- BMAL1 protein affects the reaction [[Gallic Acid co-treated with gallocatechol co-treated with epigallocatechin gallate co-treated with epicatechin gallate] inhibits the reaction [Hydrogen Peroxide results in decreased expression of BDNF protein]] (PMID 29061316)
- [Gallic Acid co-treated with gallocatechol co-treated with epigallocatechin gallate co-treated with epicatechin gallate] inhibits the reaction [Hydrogen Peroxide results in decreased expression of BDNF protein] (PMID 29061316)
- 3-methyladenine inhibits the reaction [Hydrogen Peroxide promotes the reaction [BECN1 protein binds to PIK3C3 protein]] (PMID 20525898)
- 3-methyladenine inhibits the reaction [Hydrogen Peroxide results in increased expression of BECN1 mRNA] (PMID 32043704)
- 3-methyladenine inhibits the reaction [Hydrogen Peroxide results in increased expression of BECN1 protein] (PMID 32043704)
- BECN1 protein affects the reaction [Hydrogen Peroxide inhibits the reaction [[ferric ammonium citrate results in increased abundance of Iron] which results in increased lipidation of MAP1LC3B protein]] (PMID 34826546)
- BECN1 protein affects the susceptibility to Hydrogen Peroxide (PMID 21742779)
- Deferoxamine inhibits the reaction [Hydrogen Peroxide affects the localization of BECN1 protein] (PMID 21742779)
- [gingerol co-treated with Hydrogen Peroxide] results in increased expression of BECN1 protein (PMID 27451028)
- [Hydrogen Peroxide co-treated with [ferric ammonium citrate results in increased abundance of Iron]] results in increased expression of BECN1 protein (PMID 34826546)
- Hydrogen Peroxide promotes the reaction [BECN1 protein binds to PIK3C3 protein] (PMID 20525898)
- KISS1 protein affects the reaction [Hydrogen Peroxide results in increased expression of BECN1 mRNA] (PMID 32043704)
- KISS1 protein affects the reaction [Hydrogen Peroxide results in increased expression of BECN1 protein] (PMID 32043704)
- myricitrin inhibits the reaction [Hydrogen Peroxide results in decreased expression of BGLAP mRNA] (PMID 25130202)
- Acetylcysteine inhibits the reaction [Hydrogen Peroxide results in increased expression of BIK protein] (PMID 31313457)
- HGF protein inhibits the reaction [Hydrogen Peroxide results in increased expression of BIK protein] (PMID 31313457)
- Hydrogen Peroxide affects the localization of and affects the expression of BIK protein (PMID 26059411)
- [BIN1 protein binds to PARP1 protein] inhibits the reaction [Hydrogen Peroxide results in increased activity of PARP1 protein] (PMID 21447800)
- BIRC2 protein inhibits the reaction [SOD1 protein mutant form results in increased susceptibility to Hydrogen Peroxide] (PMID 27773815)
- BIRC3 protein inhibits the reaction [SOD1 protein mutant form results in increased susceptibility to Hydrogen Peroxide] (PMID 27773815)
- BMAL1 protein affects the reaction [[Gallic Acid co-treated with gallocatechol co-treated with epigallocatechin gallate co-treated with epicatechin gallate] inhibits the reaction [Hydrogen Peroxide results in decreased expression of BNIP3 protein]] (PMID 29061316)
- BMAL1 protein affects the reaction [[Gallic Acid co-treated with gallocatechol co-treated with epigallocatechin gallate co-treated with epicatechin gallate] inhibits the reaction [Hydrogen Peroxide results in decreased expression of COX2 protein]] (PMID 29061316)
- BMAL1 protein affects the reaction [[Gallic Acid co-treated with gallocatechol co-treated with epigallocatechin gallate co-treated with epicatechin gallate] inhibits the reaction [Hydrogen Peroxide results in decreased expression of COX4 protein]] (PMID 29061316)
- BMAL1 protein affects the reaction [[Gallic Acid co-treated with gallocatechol co-treated with epigallocatechin gallate co-treated with epicatechin gallate] inhibits the reaction [Hydrogen Peroxide results in decreased expression of COX6C mRNA]] (PMID 29061316)
- BMAL1 protein affects the reaction [[Gallic Acid co-treated with gallocatechol co-treated with epigallocatechin gallate co-treated with epicatechin gallate] inhibits the reaction [Hydrogen Peroxide results in decreased expression of DNM1 protein]] (PMID 29061316)
- BMAL1 protein affects the reaction [[Gallic Acid co-treated with gallocatechol co-treated with epigallocatechin gallate co-treated with epicatechin gallate] inhibits the reaction [Hydrogen Peroxide results in decreased expression of FIS1 protein]] (PMID 29061316)
- BMAL1 protein affects the reaction [[Gallic Acid co-treated with gallocatechol co-treated with epigallocatechin gallate co-treated with epicatechin gallate] inhibits the reaction [Hydrogen Peroxide results in decreased expression of MFN1 protein]] (PMID 29061316)
- BMAL1 protein affects the reaction [[Gallic Acid co-treated with gallocatechol co-treated with epigallocatechin gallate co-treated with epicatechin gallate] inhibits the reaction [Hydrogen Peroxide results in decreased expression of ND1 protein]] (PMID 29061316)
- BMAL1 protein affects the reaction [[Gallic Acid co-treated with gallocatechol co-treated with epigallocatechin gallate co-treated with epicatechin gallate] inhibits the reaction [Hydrogen Peroxide results in decreased expression of NDUFS1 mRNA]] (PMID 29061316)
- BMAL1 protein affects the reaction [[Gallic Acid co-treated with gallocatechol co-treated with epigallocatechin gallate co-treated with epicatechin gallate] inhibits the reaction [Hydrogen Peroxide results in decreased expression of UQCRC2 protein]] (PMID 29061316)
- BMAL1 protein affects the reaction [[Gallic Acid co-treated with gallocatechol co-treated with epigallocatechin gallate co-treated with epicatechin gallate] inhibits the reaction [Hydrogen Peroxide results in decreased phosphorylation of CREB1 protein]] (PMID 29061316)
- BMAL1 protein affects the reaction [Polyphenols inhibits the reaction [Hydrogen Peroxide results in decreased expression of BNIP3 mRNA]] (PMID 30316844)
- BMAL1 protein affects the reaction [Polyphenols inhibits the reaction [Hydrogen Peroxide results in decreased expression of COX2 protein]] (PMID 30316844)
- BMAL1 protein affects the reaction [Polyphenols inhibits the reaction [Hydrogen Peroxide results in decreased expression of COX6C mRNA]] (PMID 30316844)
- BMAL1 protein affects the reaction [Polyphenols inhibits the reaction [Hydrogen Peroxide results in decreased expression of DNM1L mRNA]] (PMID 30316844)
- BMAL1 protein affects the reaction [Polyphenols inhibits the reaction [Hydrogen Peroxide results in decreased expression of FIS1 mRNA]] (PMID 30316844)
- BMAL1 protein affects the reaction [Polyphenols inhibits the reaction [Hydrogen Peroxide results in decreased expression of ND1 protein]] (PMID 30316844)
- BMAL1 protein affects the reaction [Polyphenols inhibits the reaction [Hydrogen Peroxide results in decreased expression of OPA1 mRNA]] (PMID 30316844)
- BMAL1 protein affects the reaction [Polyphenols inhibits the reaction [Hydrogen Peroxide results in decreased expression of PINK1 mRNA]] (PMID 30316844)
- BMAL1 protein affects the reaction [Polyphenols inhibits the reaction [Hydrogen Peroxide results in decreased expression of UQCRC2 protein]] (PMID 30316844)
- BMAL1 protein affects the reaction [Polyphenols inhibits the reaction [Hydrogen Peroxide results in decreased expression of UQCRFS1 mRNA]] (PMID 30316844)
- [Gallic Acid co-treated with gallocatechol co-treated with epigallocatechin gallate co-treated with epicatechin gallate] affects the reaction [Hydrogen Peroxide affects the expression of BMAL1 mRNA] (PMID 29061316)
- [Gallic Acid co-treated with gallocatechol co-treated with epigallocatechin gallate co-treated with epicatechin gallate] affects the reaction [Hydrogen Peroxide affects the expression of BMAL1 protein] (PMID 29061316)
- Polyphenols affects the reaction [Hydrogen Peroxide affects the expression of BMAL1 mRNA] (PMID 30316844)
- Polyphenols affects the reaction [Hydrogen Peroxide affects the expression of BMAL1 protein] (PMID 30316844)
- Equol inhibits the reaction [Hydrogen Peroxide results in decreased expression of BMP2 mRNA] (PMID 39743035)
- Equol inhibits the reaction [Hydrogen Peroxide results in decreased expression of BMP2 protein] (PMID 39743035)
- [Gallic Acid co-treated with gallocatechol co-treated with epigallocatechin gallate co-treated with epicatechin gallate] inhibits the reaction [Hydrogen Peroxide results in decreased expression of BNIP3 protein] (PMID 29061316)
- Polyphenols inhibits the reaction [Hydrogen Peroxide results in decreased expression of BNIP3 mRNA] (PMID 30316844)
- BRCA1 protein results in decreased susceptibility to Hydrogen Peroxide (PMID 15520196)
- 2-(1,3-benzodioxol-5-yl)-N-(5-methyl-4-(1-(2-methylbenzoyl)-2,3-dihydroindol-5-yl)-1,3-thiazol-2-yl)acetamide affects the reaction [BRD4 protein affects the reaction [Hydrogen Peroxide results in increased activity of and affects the localization of NFE2L2 protein]] (PMID 33094643)
- BRD4 mutant form inhibits the reaction [Hydrogen Peroxide promotes the reaction [IL1B protein results in increased expression of CXCL8 protein]] (PMID 24759736)
- BRD4 mutant form inhibits the reaction [Hydrogen Peroxide promotes the reaction [IL1B protein results in increased expression of IL6 protein]] (PMID 24759736)
- BRD4 protein affects the reaction [Hydrogen Peroxide results in decreased expression of KEAP1 protein] (PMID 33094643)
- BRD4 protein affects the reaction [Hydrogen Peroxide results in increased activity of and affects the localization of NFE2L2 protein] (PMID 33094643)
- [Hydrogen Peroxide co-treated with IL1B protein] promotes the reaction [BRD4 protein binds to CXCL8 promoter] (PMID 24759736)
- [Hydrogen Peroxide co-treated with IL1B protein] promotes the reaction [BRD4 protein binds to IL6 promoter] (PMID 24759736)
- Hydrogen Peroxide promotes the reaction [IL1B protein promotes the reaction [BRD4 protein binds to CXCL8 promoter]] (PMID 24759736)
- Hydrogen Peroxide promotes the reaction [IL1B protein promotes the reaction [BRD4 protein binds to IL6 promoter]] (PMID 24759736)
- (+)-JQ1 compound inhibits the reaction [[Hydrogen Peroxide co-treated with IL1B protein] promotes the reaction [BRD4 protein binds to CXCL8 promoter]] (PMID 24759736)
- (+)-JQ1 compound inhibits the reaction [[Hydrogen Peroxide co-treated with IL1B protein] promotes the reaction [BRD4 protein binds to IL6 promoter]] (PMID 24759736)
- KEAP1 protein affects the reaction [BRD4 protein affects the reaction [Hydrogen Peroxide results in increased activity of and affects the localization of NFE2L2 protein]] (PMID 33094643)
- [Hydrogen Peroxide co-treated with Theophylline] results in decreased expression of BTG3 protein (PMID 18951874)
- [Hydrogen Peroxide co-treated with Theophylline] results in decreased expression of C2CD5 protein (PMID 18951874)
- [Hydrogen Peroxide co-treated with Theophylline] results in increased expression of C3ORF20 protein (PMID 18951874)
- [Hydrogen Peroxide co-treated with Theophylline] results in increased expression of CAND1 protein (PMID 18951874)
- Cannabidiol inhibits the reaction [Hydrogen Peroxide results in increased expression of CASP1 mRNA] (PMID 33955754)
- [Hydrogen Peroxide co-treated with Theophylline] results in increased expression of CASP2 protein (PMID 18951874)
- [sodium cyanate co-treated with Hydrogen Peroxide] results in increased activity of CASP2 protein (PMID 28400100)
- 2''-galloylhyperin inhibits the reaction [Hydrogen Peroxide results in increased expression of CASP3 protein modified form] (PMID 28213291)
- 3-methyladenine inhibits the reaction [Hydrogen Peroxide results in increased cleavage of CASP3 protein] (PMID 32043704)
- Acetylcysteine inhibits the reaction [Hydrogen Peroxide results in increased cleavage of CASP3 protein] (PMID 31157476, 31313457)
- alpha-Tocopherol inhibits the reaction [Hydrogen Peroxide results in increased expression of CASP3 protein] (PMID 36058301)
- Aspirin inhibits the reaction [Hydrogen Peroxide results in increased activity of CASP3 protein] (PMID 14753751)
- astaxanthine inhibits the reaction [Hydrogen Peroxide results in increased expression of CASP3 mRNA] (PMID 33212048)
- bathophenanthroline disulfonic acid inhibits the reaction [Hydrogen Peroxide results in increased activity of CASP3 protein] (PMID 20096349)
